Compound: Cobyrinate
KEGG compound C05773
Also called: Cobyrinic acid; Cob(II)yrinate; Cob(II)yrinic acid

Properties:
* Formula: C45H59CoN4O14
* Exact mass: 938.3360
* Mol weight: 938.90

Reactions:
* Cobyrinate + 1-Aminopropan-2-ol + 6 Ammonia <=> Cobinamide + 7 H2O (R04975)
* Cobalt-precorrin 8 <=> Cobyrinate (R05814, EC 5.4.99.60)
* Cobyrinate + 2 L-Glutamine + 2 ATP + 2 H2O <=> Cob(II)yrinate a,c diamide + 2 L-Glutamate + 2 ADP + 2 Orthophosphate (R05815, EC 6.3.5.11)
* Cobyrinate + L-Glutamine + ATP + H2O <=> Cobyrinate c-monamide + L-Glutamate + ADP + Orthophosphate (R09598, EC 6.3.5.11)

Pathways:
* Porphyrin metabolism (map00860)
* Metabolic pathways (map01100)
* Biosynthesis of cofactors (map01240)

Modules:
* Cobalamin biosynthesis, anaerobic, uroporphyrinogen III => sirohydrochlorin => cobyrinate a,c-diamide (M00924)

Cross-references:
* PubChem: 8068
* ChEBI: 33907
